Organism: Beijerinckia indica subsp. indica (strain ATCC 9039 / DSM 1715 / NCIMB 8712)

Sub-pathway: glycine from L-serine
Step 1 of 1: Serine hydroxymethyltransferase, gene glyA (Bind_1225), UniProt B2IJJ3, EC 2.1.2.1
  (6R)-5,10-methylene-5,6,7,8-tetrahydrofolate + glycine + H2O = (6S)-5,6,7,8-tetrahydrofolate + L-serine [RHEA:15481]
  Cofactors: pyridoxal 5'-phosphate
  Location: Cytoplasm
  Function: Catalyzes the reversible interconversion of serine and glycine with tetrahydrofolate (THF) serving as the one-carbon carrier. This reaction serves as the major source of one-carbon groups required for the biosynthesis of purines, thymidylate, methionine, and other important biomolecules. Also exhibits THF-independent aldolase activity toward beta-hydroxyamino acids, producing glycine and aldehydes, via a retro-aldol mechanism.
  Evidence for the pathway: by sequence model

Pathway: glycine biosynthesis (amino-acid biosynthesis) in Beijerinckia indica subsp. indica (strain ATCC 9039 / DSM 1715 / NCIMB 8712).
